Receptor: GLRA4
Organism: Homo sapiens

Ligands in cell-cell communication lists:
1. Gly (made or released through SHMT1+SHMT2+SLC32A1): listed by NeuronChatDB; Neurotransmitter
2. Glycine: listed by MEBOCOST; metabolite receptor